Main signaling pathways induced by IFN–I
Type I interferons in bacterial diseases: myeloid cells at the crossroads of protection and pathology. Irina Lyadova, et al. Front Immunol. 2026 Jan 27;16(NA). PMC12886446, F2

Schematic representation of the main signaling pathways induced by IFN–I. Binding of IFN–α/β to the IFNAR activates receptor–associated kinases JAK1 and TYK2. The kinases phosphorylate STAT1, STAT2, STAT3, as well as several other proteins. Phosphorylated STAT1 and STAT2 form STAT1–STAT2 heterodimers that associate with IRF9 constitutively expressed within a cell, to form the ISGF3 complex. ISGF3 translocates to the nucleus and binds ISRE in the promoters of the target genes. IRF9 determines the binding specificity of the ISGF3, STAT1 and STAT2 recruit transcriptional coactivators, such as CBP/p300. Phosphorylated STAT1 form homodimers that translocate to the nucleus, bind GAS elements and induce the transcription of immune response genes, such as IRF1, MHC class II, SOCS1 etc. Phosphorylated STAT3 form homodimers that also translocate to the nucleus and bind GAS elements. Differentially form STAT1–STAT1 homodimers, STAT3–STAT3 homodimers recruit a different set of cofactors, resulting in the induction of a different set of genes, primarily those related to cell survival, proliferation and immune modulation (e.g., IL–10), VEGF and c–Myc). Ligation of IFNAR also induces the recruitment of certain adaptor proteins, such as Shc and Grb2. Some adaptor proteins activate MAPKKKs initiating the cascade that leads to the phosphorylation of MAPKs ERK, p38 and JNK and the subsequent induction of genes involved in early immune response, cell proliferation, differentiation and survival. Other adaptor proteins activate PI3K leading to the activation of AKT and mTORC1 and promoting cell survival, protein synthesis and cell metabolic reprogramming. AKT, Protein Kinase B; CBP, CREB–binding protein; c–Myc, cellular myelocytomatosis oncogene; ERK, Extracellular signal–regulated kinase; GAF, γ–activated factor; GAS, γ–activated sequence; IRF, Interferon regulatory factor; ISGF3, Interferon–stimulated gene factor 3; ISRE, IFN–stimulated response elements; JAK1, Janus kinase 1; JNK, c–Jun N–terminal kinase; MAPKK, Mitogen–activated protein kinase kinase; MAPKKK, Mitogen–activated protein kinase kinase kinase; MHC, major histocompatibility complex; mTORC, Mammalian Target of Rapamycin; P38, p38 kinase; Pi3K, Phosphatidylinositol 3–kinase; SOCS, suppressor of cytokine signaling proteins; STAT, Signal transducer and activator of transcription 1; TYK2, Tyrosine kinase 2; VEGF, Vascular Endothelial Growth Factor

Possible Homo sapiens genes, matched automatically to the figure's text: IFNAR1, IFNAR2, TYK2, JAK1, STAT1, STAT3, IRF9, STAT2
